SynGO synapse annotation of skr-1
Organism: Caenorhabditis elegans
Type: Gene Ontology causal activity model
Rationale: Stereotyped developmental elimination of synapses in the Caenorhabditis elegans hermaphrodite-specific motor neuron (HSNL) is mediated by an E3 ubiquitin ligase, a Skp1-cullin-F-box (SCF) complex composed of SKR-1 (SKP1 homolog) and the F-box protein SEL-10. Figure 3:more skr-1 RNAi-treated animals than control animals had SNB-1::egfp labeled synapses in the secondary synapse region (SSR, (Fig. 3, B and C) suggesting that SKR1 is necessary for proper synapse elimination. Figure 4E, over expression of SKR-1 results in reduced synapse numbers in primary synapse region and SSR showing that SKR-1 is rate-limiting for synapse elimination.. Experimental description: Abstract: Caenorhabditis elegans hermaphrodite-specificmotor neuron (HSNL)
Gene products: skr-1

Annotated activities:
1. activity of skr-1 [RNAi, confocal microscopy, over expression analysis: PMID 17626846]
   part of: regulation of synapse pruning [PMID 17626846]